GPX1P1 (Homo sapiens): relations recorded in Comparative Toxicogenomics Database

GPX1P1 is affected by ethanol [PMID 29432896].